APOBEC3G (apolipoprotein B mRNA editing enzyme, catalytic polypeptide-like 3G)
Signalling relations curated in SPIKE. Organism: Homo sapiens.

Interacts with: PTN (IP) [PMID 16169070, 16713569]